USP2-AS1 (Homo sapiens): relations recorded in Comparative Toxicogenomics Database

USP2-AS1 is affected by 17beta-estradiol [PMID 31614463]; Aflatoxin B2 alpha [PMID 30157460]; aflatoxin B1 [PMID 30157460]; benzo[a]pyrene [PMID 30157460]; benzo[e]pyrene [PMID 30157460]; methapyrilene [PMID 30157460].